PCDHAC1 (Homo sapiens): relations recorded in Comparative Toxicogenomics Database
Gene-to-gene relations here were derived automatically, often by joining two papers through a shared chemical. They need not mean that one gene acts on the other.

PCDHAC1 is affected by CGP 52608 [PMID 28238834]; N(alpha)-methyl-L-tryptophan [PMID 31054353]; acrylamide [PMID 32763439]; amosite asbestos [PMID 29626692]; arsenite(3-) [PMID 23974009]; benzo[a]pyrene [PMID 27901495, 30157460]; crocidolite asbestos [PMID 29626692]; ethylparaben [PMID 37690743]; maleic acid [PMID 28392987]; sodium arsenite [PMID 34032870]; sunitinib [PMID 31533062]; valproic acid [PMID 29154799].
PCDHAC1 is in a complex with RORA.